MNXR162292: Phosphatidic acid phosphatase(C18:1,C18:2)

Reaction: Diacylglycerol(plasmodium,C18:1,C18:2) + phosphate = Phosphatidic acid(plasmodium,C18:1,C18:2) + H2O
Not balanced or not checked.

The same reaction in each source database:
- BiGG PPAP_18_1_18_4 (Phosphatidic acid phosphatase(C18:1,C18:2)): Phosphate + Diacylglycerol(plasmodium,C18:1,C18:2) = H2O H2O + Phosphatidic acid(plasmodium,C18:1,C18:2)
